AMP biosynthesis via de novo pathway in Anaeromyxobacter sp. (strain Fw109-5)

Class: Purine metabolism

Sub-pathway: AMP from IMP
Step 1 of 2: Adenylosuccinate synthetase, gene purA (Anae109_2504), UniProt A7HDA9, EC 6.3.4.4
  IMP + L-aspartate + GTP = N(6)-(1,2-dicarboxyethyl)-AMP + GDP + phosphate + 2 H(+) [RHEA:15753]
  Cofactors: Mg(2+)
  Location: Cytoplasm
  Evidence for the pathway: by sequence model
